SEED subsystem: Beta-Glucoside Metabolism

BglSBglG*BglFBglBLicH*PTS_celLicROspYdjCCelRAscBAscFAscGBglGT_bgllamAGlkOmp_bglBglR1CelT*PTS_dCel*ABC_bglBglRLamMcpCepACepR*CepEFGCelA*BglXYZ*cbtABCDFcelRbglR2*gluEFKgluKTM0312TM0313

Literature:
Involvement of Streptococcus gordonii beta-glucoside metabolism systems in adhesion, biofilm formation, and in vivo gene expression. KiliƧ AO Journal of bacteriology 2004 Jul, PMID 15205427
Identification and characterization of a new beta-glucoside utilization system in Bacillus subtilis. Tobisch S Journal of bacteriology 1997 Jan, PMID 8990303
Genomic variation in Streptococcus mutans: deletions affecting the multiple pathways of beta-glucoside metabolism. Old LA Oral microbiology and immunology 2006 Feb, PMID 16390337